SBML model, repository sybila/biodivine-boolean-models: Wg Pathway of Drosophila Signalling Pathways

Publication: PMID 23868318

A limited number of signalling pathways are involved in the specification of cell fate during the development of all animals. Several of these pathways were originally identified in Drosophila. To clarify their roles, and possible cross-talk, we have built a logical model for the nine key signalling pathways recurrently used in metazoan development. In each case, we considered the associated ligands, receptors, signal transducers, modulators, and transcription factors reported in the literature. Implemented using the logical modelling software GINsim, the resulting models qualitatively recapitulate the main characteristics of each pathway, in wild type as well as in various mutant situations (e.g. loss-of-function or gain-of-function). These models constitute pluggable modules that can be used to assemble comprehensive models of complex developmental processes. Moreover, these models of Drosophila pathways could serve as scaffolds for more complicated models of orthologous mammalian pathways. Comprehensive model annotations and GINsim files are provided for each of the nine considered pathways.

Compartments: extracellular; cytosol

Species
- Lgs [extracellular]: symbol S_1; fixed. Legless Protein BCL9 homolog (LGS) UniProt ID: Q961D9
- Hyx [extracellular]: symbol S_6; fixed. Hyrax (HYX) UniProt ID: Q9VHI1 Gene Name: hyx Gene ID: 41086
- Gro [extracellular]: symbol S_7; fixed. Groucho (Gro) UniProt ID: P16371 Gene Name: Gro Gene ID: 43162
- Boca [extracellular]: symbol S_9; fixed. LDLR chaperone boca UniProt ID: Q8T9B6
- Pygo [extracellular]: symbol S_11; fixed. Protein Pygopus (PYGO) UniProt ID: Q9V9W8 Gene Name: pygo Gene ID: 43718
- CK1alpha [extracellular]: symbol S_12; fixed. Casein kinase I alpha UniProt ID: P54367
- Nej [extracellular]: symbol S_13; fixed. Protein Nejire (NEJ) UniProt ID: Q0ZIL3 Gene Name: nej Gene ID: 43856
- Hipk [extracellular]: symbol S_14; fixed. homeodomain interacting protein kinase (HIPk) UniProt ID: Q9W0Q1 Gene Name: hipk
- Proteasome [extracellular]: symbol S_16; fixed. Proteasome protein complex
- Slmb [extracellular]: symbol S_19; fixed. F-box protein Supernumary limbs (SLMB) UniProt ID: Q9VDE3 Gene Name: slmb Gene ID: 42504
- Ttv [extracellular]: symbol S_21; fixed. Tout-velu (TTV), a heparan sulphate copolymerase UniProt ID: Q9V730 Gene Name: ttv
- Wg [extracellular]: symbol S_23; fixed. Wingless UniProt ID: P09615 Gene Name: wg Gene ID: 34009
- Wf [extracellular]: symbol S_24; fixed. Wingful or Notum (Wf) UniProt ID: Q9VUX3 Gene Name: Notum Gene ID: 39751
- Nkd [extracellular]: symbol S_26; fixed. Naked cuticle (Nkd) UniProt ID: P30974 Gene Name: nkd Gene ID: 44843
- Nemo [cytosol]: symbol S_2; initial 0; levels 0-1. NF-kappa-B essential modulator (nemo) UniProt ID: Q9GYV5
- Dlp [cytosol]: symbol S_3; initial 0; levels 0-1. Dally-like proteoglycans (DLP) UniProt ID: Q9GPL5 Gene Name: dlp Gene I
- Targets [cytosol]: symbol S_4; initial 0; levels 0-1. Target nodes from the paper [1]
- Axin [cytosol]: symbol S_5; initial 0; levels 0-1. Axis inhibition protein (Axin) UniProt ID: Q9V407 Gene Name: Axn Gene ID: 43565
- Arm [cytosol]: symbol S_8; initial 0; levels 0-1. Armadillo segment polarity protein (Arm) UniProt ID: P18824
- Sgg [cytosol]: symbol S_10; initial 0; levels 0-1. Protein Kinase Shaggy (Sgg) UniProt ID: Q6A4W4 Gene Name: Sgg Gene ID: 31248
- Dally [cytosol]: symbol S_15; initial 0; levels 0-1. Division Abnormally Delayed proteglycans UniProt ID: Q966V5
- APC [cytosol]: symbol S_17; initial 0; levels 0-1. Adenomatous Polyposis Coli (APC) UniProt ID: Q9Y1T2 Gene Name: Apc Gene ID: 1178
- Arr [cytosol]: symbol S_18; initial 0; levels 0-1. Arrow (Arr) UniProt ID: A1Z9D7 Gene Name: arr Gene ID: 44279
- Dsh [cytosol]: symbol S_20; initial 0; levels 0-1. cytoplasmic protein Dishevelled (DSH) UniProt ID: P51140 Gene Name: dsh
- Pan [cytosol]: symbol S_22; initial 0; levels 0-1. Protein Pangolin (PAN) UniProt ID: Q8IMA8 Gene Name: pan Gene ID: 43769
- Fz [cytosol]: symbol S_25; initial 0; levels 0-1. Frizzled (Fz) UniProt ID: Q24760 Gene Name: fz Gene ID: 45307

Logical rules
- Nemo [cytosol]: level 1 if S_22 = 1; otherwise 0
   inputs: Pan [cytosol] (activates)
   Pan inhibits Nemo [1]
- Dlp [cytosol]: level 1 if S_21 = 1 and not (S_24 = 1); otherwise 0
   inputs: Wf [extracellular] (inhibits), Ttv [extracellular] (activates)
   Ttv activates dlp [1, 2, 3, 4]. Wf inhibits Dlp [1, 5, 6, 7].
- Targets [cytosol]: level 1 if S_11 = 1 and S_13 = 1 and S_6 = 1 and S_22 = 1 and S_1 = 1 and not (S_7 = 1); otherwise 0
   inputs: Pygo [extracellular] (activates), Gro [extracellular] (inhibits), Nej [extracellular] (activates), Hyx [extracellular] (activates), Pan [cytosol] (activates), Lgs [extracellular] (activates)
   Hyx activates Targets [1, 2]. Lgs activates Targets [1, 3, 4, 5, 6]. Nej activates Targets [1]. Pan activates Targets [1]. Pygo activates Targets [1]. Gro inhibits Targets [1]
- Axin [cytosol]: level 1 if not (S_20 = 1); otherwise 0
   inputs: Dsh [cytosol] (inhibits)
   Dsh inhibits Axin [1, 2, 3].
- Arm [cytosol]: level 1 if S_14 = 1 and S_12 = 1 and not (S_10 = 1 and S_17 = 1 and S_16 = 1 and S_5 = 1 and S_19 = 1); otherwise 0
   inputs: APC [cytosol] (inhibits), Hipk [extracellular] (activates), Proteasome [extracellular] (inhibits), Sgg [cytosol] (inhibits), Axin [cytosol] (inhibits), Slmb [extracellular] (inhibits), CK1alpha [extracellular] (activates)
   CK1alpha activates Arm [1, 4, 5]. Hipk activates Arm [1, 6, 7]. Slmb inhibits Arm [1]. Sgg inhibits Arm [1, 2]. APC inhibits Arm [1, 2]. Axin inhibits Arm [1, 3]. Proteasome inhibits Arm [1, 2, 3].
- Sgg [cytosol]: level 1 if not (S_20 = 1); otherwise 0
   inputs: Dsh [cytosol] (inhibits)
   Dsh inhibits Sgg [1]
- Dally [cytosol]: level 1 if S_21 = 1 and not (S_24 = 1); otherwise 0
   inputs: Wf [extracellular] (inhibits), Ttv [extracellular] (activates)
   Ttv activates Dally [1, 2, 3, 4]. Wf inhibits Dally [1, 5, 6, 7].
- APC [cytosol]: level 1 if not (S_20 = 1); otherwise 0
   inputs: Dsh [cytosol] (inhibits)
   Dsh inhibits APC [1]
- Arr [cytosol]: level 1 if S_23 = 1; otherwise 0
   inputs: Wg [extracellular] (activates)
   Wg activates Arr [1, 2, 3, 4]
- Dsh [cytosol]: level 1 if S_18 = 1 and not (S_26 = 1) or S_25 = 1 and not (S_26 = 1); otherwise 0
   inputs: Nkd [extracellular] (inhibits), Arr [cytosol] (activates), Fz [cytosol] (activates)
   Arr activates Dsh [1]. Fz activates Dsh [1, 2]. Nkd inhibits Dsh [1, 3].
- Pan [cytosol]: level 1 if S_8 = 1 and not (S_2 = 1); otherwise 0
   inputs: Arm [cytosol] (activates), Nemo [cytosol] (inhibits)
   Arm activates Pan [1]. Nemo inactives Pan [1].
- Fz [cytosol]: level 1 if S_23 = 1 and S_9 = 1; otherwise 0
   inputs: Wg [extracellular] (activates), Boca [extracellular] (activates)
   Wg positively regulates Fz [1, 2]. Boca positively regulates Fz [1, 3, 4, 5, 6, 7].